Type: complex
Organism: Homo sapiens

Curated causal relations that act on it:
- CCNK (Cyclin-K) is a component of [this complex].
  Evidence (PMID 22012619; Homo sapiens): We identified a 70-kda cyclin k (cyck) that binds cdk12 and cdk13 to form two different complexes (cyck/cdk12 or cyck/cdk13) in human cells
- CDK12 (Cyclin-dependent kinase 12) is a component of [this complex].
  Evidence (PMID 22012619; Homo sapiens): We identified a 70-kda cyclin k (cyck) that binds cdk12 and cdk13 to form two different complexes (cyck/cdk12 or cyck/cdk13) in human cells

Regulated entity: CyclinK/CDK12
Identifier: SIGNOR-C37
Members: CCNK, CDK12